Dolichyl pyrophosphate Man9GlcNAc2 alpha-1,3-glucosyltransferase (ALG6, YOR002W, UniProt Q12001); also called Asparagine-linked glycosylation protein 6, Dol-P-Glc:Man(9)GlcNAc(2)-PP-Dol alpha-1,3-glucosyltransferase, Dolichyl-P-Glc:Man9GlcNAc2-PP-dolichyl glucosyltransferase

Organism: Saccharomyces cerevisiae S288C
EC: 2.4.1.267
General function: protein N-linked glycosylation
Specific function: Adds the first glucose residue to the lipid-linked oligosaccharide precursor for N-linked glycosylation. Transfers glucose from dolichyl phosphate glucose (Dol-P-Glc) onto the lipid-linked oligosaccharide Man(9)GlcNAc(2)-PP-Dol.

Pathways
N-Glycan biosynthesis (PW002501); N-Glycan biosynthesis (ec00510)

Reactions
(Mannosyl)9-(N-acetylglucosaminyl)2-diphosphodolichol + Dolichyl b-D-glucosyl phosphate => Glucosyl-(mannosyl)9-(N-acetylglucosaminyl)2-diphosphodolichol + Dolichol phosphate + hydron

Metabolites
Dolichyl b-D-glucosyl phosphate; hydron; Dolichol phosphate; Glucosyl-(mannosyl)9-(N-acetylglucosaminyl)2-diphosphodolichol

Gene Ontology
Function: aerobic respiration; dolichyl pyrophosphate Man9GlcNAc2 alpha-1,3-glucosyltransferase activity; oligosaccharide-lipid intermediate biosynthetic process; protein N-linked glycosylation; protein glycosylation; transferase activity, transferring hexosyl groups; integral component of membrane; endoplasmic reticulum membrane; endoplasmic reticulum